2-aminomuconate aminohydrolase (2-hydroxymuconate-forming)
KEGG reaction R11532

Equation:
2-Aminomuconate + H2O <=> 2-Hydroxymuconate + Ammonia

Compounds:
* H2O (C00001, H2O)
* Ammonia (C00014, NH3)
* 2-Aminomuconate (C02220, C6H7NO4)
* 2-Hydroxymuconate (C02501, C6H6O5)

Substrate-product pairs:
* 2-Aminomuconate / 2-Hydroxymuconate (RC03465)

Enzymes:
* 2-aminomuconate deaminase (2-hydroxymuconate-forming) (EC 3.5.99.11)

Orthologs:
* 2-aminomuconate deaminase (2-hydroxymuconate-forming) (cnbZ, K20931)
